A KEGG ortholog group

Functional classification:
  KEGG Orthology (KO) > Brite Hierarchies > Protein families: signaling and cellular processes > Secretion system
  Secretion system > Type IV secretion system > Conjugal transfer pilus assembly protein

Name of this ortholog: conjugal transfer pilin signal peptidase TrbI
KEGG ortholog K12062
Symbol: trbI

Cross-references:
  TC: 3.A.7.11.1

References:
  Hamilton HL et al. Neisseria gonorrhoeae secretes chromosomal DNA via a novel type IV secretion system. Mol Microbiol 55:1704-21 (2005) doi:10.1111/j.1365-2958.2005.04521.x
